Regulon: FruR2 regulon
Organism: Rhodobacter sphaeroides 2.4.1
Source: RegPrecise 3
Regulator type: Transcription factor
Regulation mode: repressor
Size: 4 genes in 2 operons
Method: comparative genomics reconstruction; positions are relative to the first gene's start codon
Biological process: Fructose utilization
Effector: Fructose-1-phosphate
Regulator family: LacI
Regulator locus tag: RSP_1785
Regulog: FruR2 - Rhodobacterales

Regulated operons:
- fruB-fruK-fruA. Sites: ATCCGCAATCGTTTCCACTG at -169 (score 4.9); TGGTGGAAACGTTTCCACAT at -60 (score 5.5). Genes: fruB (RSP_1786): PTS system, fructose-specific IIA component (EC 2.7.1.69) / Phosphotransferase system, phosphocarrier protein HPr / Phosphoenolpyruvate-protein phosphotransferase of PTS system (EC 2.7.3.9); fruK (RSP_1787): 1-phosphofructokinase (EC 2.7.1.56); fruA (RSP_1788): PTS system, fructose-specific IIB component (EC 2.7.1.69) / PTS system, fructose-specific IIC component (EC 2.7.1.69).
- fruR2. Site: ATGTGGAAACGTTTCCACCA at -127 (score 5.5). Genes: fruR2 (RSP_1785): Transcriptional regulator for fructose utilization, LacI family.
